Endothelin-converting enzyme 1 (gene ECE1, UniProt P42892, HMDBP12656); also called ECE-1

Organism: Homo sapiens
EC: 3.4.24.71
Specific function: Converts big endothelin-1 to endothelin-1.
Domains: Peptidase_M13 (PF01431), Peptidase_M13_N (PF05649)

Associated metabolites
Big endothelin

Gene Ontology
Biological process: peptide hormone processing; heart development; ear development; positive regulation of receptor recycling; regulation of systemic arterial blood pressure by endothelin; G-protein coupled receptor signaling pathway; embryonic digit morphogenesis; calcitonin catabolic process; substance P catabolic process; hormone catabolic process; protein processing; endothelin maturation; regulation of vasoconstriction; bradykinin catabolic process
Cellular component: vesicle; lysosomal membrane; Weibel-Palade body; intrinsic component of endosome membrane; integral to membrane; extracellular vesicular exosome; plasma membrane; membrane; perinuclear region of cytoplasm; external side of plasma membrane; endosome; early endosome
Molecular function: zinc ion binding; protein homodimerization activity; metalloendopeptidase activity; endopeptidase activity; peptide hormone binding

References
PMID 19159218, PMID 19349973, PMID 14702039, PMID 15489334, PMID 16710414, PMID 18669648, PMID 19690332, PMID 17081983, PMID 16263699, PMID 21269460, PMID 25944712, PMID 7805846, PMID 7695628, PMID 7864876, PMID 8530372, PMID 10491078, PMID 9396733, PMID 26931059, PMID 27102936, PMID 18992253, PMID 9915973